CBSS-188.1.peg.6170 (SEED subsystem)

Functional roles, each with the reactions it catalyses.

Sarcosine oxidase alpha subunit (EC 1.5.3.1)
  rxn00433: H2O + O2 + Sarcosine => H2O2 + Glycine + Formaldehyde
Sarcosine oxidase beta subunit (EC 1.5.3.1)
  rxn00433: H2O + O2 + Sarcosine => H2O2 + Glycine + Formaldehyde

Class: Clustering-based subsystems > Sarcosine oxidase